Organism: Mus musculus
Source: PhosphoSitePlus regulatory sites

Modified sites with a known effect (2):
- T226 phosphorylation: TLCRVYHtREATQRP | domain 7tm_1 | function: receptor desensitization, altered | note: GRK2 mediated but not PKC | PMID 12428680
- T230 phosphorylation: VYHTREAtQRPRDCE | domain 7tm_1 | function: receptor desensitization, altered | note: GRK2 mediated but not PKC | PMID 12428680

Protein: Tbxa2r (thromboxane A2 receptor)
Protein type: GPCR, family 1; Membrane protein, integral; Membrane protein, multi-pass; Receptor, GPCR
UniProt: P30987
